Candidate Homo sapiens genes, from OCR of the figure and alias matching: BBC3, TP53, NFKB1, BAX

Caption: A model of IP10 function in regulation of the p53-dependent apoptotic pathway in HeLa cells. IP10 expression (mimicking CVB3-induced upregulation of IP10) in HeLa cells suppresses HPV-18 E6 and E7 oncogene expression and initiates a p53-dependent apoptotic pathway through activation of its downstream responsive genes, including the PUMA and Bax genes, leading to release of cytochrome c from mitochondria. In addition, p53 can also downregulate NF-κB expression, leading to the inhibition of the transcription of the Bcl-2 gene, a prosurvival gene. On the other hand, IP10-activated p53 can upregulate p21 and p27 expression, resulting in cell cycle arrest. Apoptotic cell death or suppressed host cell survival will limit viral replication and reinfection or inhibit tumor cell growth.
Paper: Gamma Interferon-Inducible Protein 10 Induces HeLa Cell Apoptosis through a p53-Dependent Pathway Initiated by Suppression of Human Papillomavirus Type 18 E6 and E7 Expression. Huifang M. Zhang, et al. Mol Cell Biol. 2005 Jul;25(14):6247-6258. PMC1168823, F11
Pathway figure: A model of IP10 function in regulation of the p53-dependent apoptotic pathway in HeLa cells
